Integrin alpha2-beta1 complex
Organism: Homo sapiens
Complex Portal accession: CPX-1801
Also called: alpha-2/beta-1 integrin complex; alpha2-beta1 integrin complex
Assembly: Heterodimer

Cell adhesion, bi-directional signaling receptor which functions as a link between the extra-cellular matrix and the cytoskeleton. Receptor for laminin, collagen, collagen C-propeptides, fibronectin and E-cadherin. It recognizes the sequence G-F-P-G-E-R in a wide array of ligands. It is responsible for adhesion of platelets and other cells to collagens, modulation of collagen and collagenase gene expression, force generation and organization of newly synthesized extracellular matrix.

Properties: Heterodimer of an alpha and a beta subunit. The alpha subunit is composed of an heavy and a light chain linked by a disulfide bond. The ligand-binding site forms in a region at the intersection of the integrin alpha-chain beta-propeller and the betaI domain, with the alpha chain being central in determining ligand specificity.

Gene Ontology: alpha2-beta1 integrin complex (GO:0034666); transmembrane signaling receptor activity (GO:0004888); integrin-mediated signaling pathway (GO:0007229); cell-matrix adhesion (GO:0007160); extracellular matrix organization (GO:0030198)

Components:
- ITGB1 (Integrin beta-1, UniProt P05556), 1 copy
- ITGA2 (Integrin alpha-2, UniProt P17301), 1 copy

Reactome: R-HSA-114561
ChEMBL targets: CHEMBL3137268
hu.MAP: huMAP3_06815.1
Evidence: physical interaction evidence used in manual assertion (ECO:0000353); intact:EBI-703266
References: PMID 19693543, PMID 12297042